Variant: ARPC4 mutation
KEGG variant 10093v1, Homo sapiens
Type: Loss of function
Gene: ARPC4  actin-related protein 2/3 complex subunit 4 isoform a

[Variations]
mutations; OmimVar: 604226

[Networks]
Cadherin signaling (nt06549)

[Diseases]
Developmental delay, language impairment, and ocular abnormalities (H03042)

[References]
Laboy Cintron D et al. A recurrent, de novo pathogenic variant in ARPC4 disrupts actin filament formation and causes microcephaly and speech delay. HGG Adv 3:100072 (2022) PMID:35047857
